4,4'-Methylenediphenyl diisocyanate
KEGG compound C19453
Also called: Methylenebisphenyl diisocyanate

Properties:
- Formula: C15H10N2O2
- Exact mass: 250.0742
- Mol weight: 250.25

Cross-references:
- CAS: 101-68-8
- PubChem: 124490125
